heat shock protein HscB (hscB, PA3811)

Organism: Pseudomonas aeruginosa PAO1
Location: Cytoplasmic
General function: protein folding, protein oligomerization